PCAF-containing ATAC complex
Organism: Mus musculus
Complex Portal accession: CPX-1029
Also called: Ada2a-containing complex; Ada2/Pcaf/Ada3 transcription activator complex; Kat2b-containing ATAC complex; ATAC complex; P-ATAC complex; Ada two A containing complex

A histone acetyl transferase complex that plays a role in regulation of transcription of a specific group of genes by increasing the decompaction of chromatin to facilitate the access of transcription factors to promoter regions. It preferentially acetylates a single residue of Histone H3 (Lys-14) and only weakly acetylates Histone H4. Recruited to the promoters of the IE (immediate early) gene Fos (P01101), Fosl1 (P48755), Egr1 (P08046). The complex also regulates the activity of non-histone targets and orchestrates mitotic progression by regulating Cyclin A degradation through acetylation.Cyclin A/Cdk2 kinase is essential for correct centrosome formation and inhibits Sirt2 (Q8VDQ8) function.

Properties: Kat14 and Mbip stabilize each other and may function as a scaffold for the complex.

Gene Ontology: cis-regulatory region sequence-specific DNA binding (GO:0000987); RNA polymerase II-specific DNA-binding transcription factor binding (GO:0061629); regulation of transcription from RNA polymerase II promoter (GO:0006357); ATAC complex (GO:0140672); histone acetyltransferase activity (H3-K14 specific) (GO:0036408); regulation of embryonic development (GO:0045995); regulation of cell division (GO:0051302); regulation of cell cycle (GO:0051726); regulation of tubulin deacetylation (GO:0090043); mitotic spindle (GO:0072686); core promoter sequence-specific DNA binding (GO:0001046); regulation of transcription, DNA-templated (GO:0006355)

Components:
1. Wdr5 (WD repeat-containing protein 5, UniProt P61965)
2. Yeats2 (YEATS domain-containing protein 2, UniProt Q3TUF7)
3. Zzz3 (ZZ-type zinc finger-containing protein 3, UniProt Q6KAQ7)
4. Tada2a (Transcriptional adapter 2-alpha, UniProt Q8CHV6)
5. Kat14 (Cysteine-rich protein 2-binding protein, UniProt Q8CID0)
6. Tada3 (Transcriptional adapter 3, UniProt Q8R0L9)
7. Dr1 (Protein Dr1, UniProt Q91WV0)
8. Mbip (MAP3K12-binding inhibitory protein 1, UniProt Q99LQ1)
9. Sgf29 (SAGA-associated factor 29, UniProt Q9DA08)
10. Kat2b (Histone acetyltransferase KAT2B, UniProt Q9JHD1)

EC: 2.3.1.48
Rhea reactions: RHEA:45948
Evidence: biological system reconstruction evidence based on inference from background scientific knowledge used in manual assertion (ECO:0005547)
References: PMID 18838386, PMID 22055187, PMID 19936620, PMID 26468280, PMID 20562830, PMID 19103755